Class: transporter

Ligands:
- (R)-NFPS (inhibitor, inhibition, selective; pIC50 8.5-9.1; human; PMID 18602930)
- ASP2535 (inhibitor, inhibition, selective; pIC50 7.0; rat; PMID 22542656)
- GSK931145 (inhibitor, inhibition, selective; pIC50 7.6; human)
- [this target] inhibitor 27a (inhibitor, inhibition, selective; pKi 9.1; human; PMID 30080045)
- [this target] inhibitor 51b (inhibitor, inhibition, selective; pKi 7.7; human; PMID 30080045)
- LY2365109 (inhibitor, inhibition, selective; pIC50 7.8; human; PMID 18602930)
- N-methyl-SSR504734 (inhibitor, inhibition, selective; pIC50 8.6; human)
- Org 24598 (inhibitor, inhibition, selective; pIC50 8.2; human; PMID 11454468)
- PF-03463275 (inhibitor, inhibition; pKi 7.9; human; PMID 19410451)
- SSR-103800 (inhibitor, inhibition, selective; pIC50 8.7; human; PMID 18621075)
- bitopertin (inhibitor, inhibition; pKi 7.3; human; PMID 30080045)
- bitopertin (inhibitor, inhibition, selective; pEC50 7.5; human; PMID 20491477)
- iclepertin (inhibitor, inhibition; pIC50 8.3; rat; PMID 30136756)
- iclepertin (inhibitor, inhibition; pIC50 8.3; human; PMID 30136756)
- [35S]ACPPB (binding, non-selective; pKd 8.7; human; PMID 18355687)
- [3H](R)-NPTS (binding, non-selective; pKd 9.0; human; PMID 12657266)
- [3H]GSK931145 (binding, non-selective; pKd 8.8; human; PMID 20691713)
- [3H]N-methyl-SSR504734 (non-selective; pKd 8.1-8.5; human)
- [3H]NFPS (non-selective; pKd 7.7-8.2; human)
- [3H]SB-733993 (binding, non-selective; pKd 8.7; human; PMID 20691713)

Target: GlyT1
Family: Glycine transporter subfamily
Genes: human SLC6A9; mouse Slc6a9; rat Slc6a9